Reactions and enzymes of one metabolic pathway
1. ATP + beta-D-fructose 6-phosphate = ADP + beta-D-fructose 2,6-bisphosphate
   enzyme: 6-phosphofructo-2-kinase (EC 2.7.1.105) [Homo sapiens PFKFB1, PFKFB2, PFKFB3, PFKFB4; Mus musculus Pfkfb1, Pfkfb2, Pfkfb4; Saccharomyces cerevisiae S288C PFK26, PFK27, YLR345W; Arabidopsis thaliana FKFBP]
   note: natural substrates
   ids: KEGG R02732; MetaCyc 6-PHOSPHOFRUCTO-2-KINASE-RXN; SABIO-RK 6735; BRENDA BR47719,BS388007
2. beta-D-fructose 2,6-bisphosphate + H2O = D-fructose 6-phosphate + phosphate
   enzyme: inositol-phosphate phosphatase (EC 3.1.3.25) [Homo sapiens IMPA1, IMPA2; Mus musculus Impa1, Impa2; Saccharomyces cerevisiae S288C INM1, INM2; Escherichia coli K-12 suhB; Arabidopsis thaliana HISN7, IMPL1, VTC4; Bacillus subtilis subsp. subtilis str. 168 suhB]; fructose-2,6-bisphosphate 2-phosphatase (EC 3.1.3.46) [Homo sapiens PFKFB1, PFKFB2, PFKFB3, PFKFB4, TIGAR; Mus musculus Pfkfb1, Pfkfb2, Pfkfb4, Tigar; Saccharomyces cerevisiae S288C FBP26, YLR345W; Arabidopsis thaliana FKFBP]
   note: natural substrates
   ids: KEGG R00763,R02731; MetaCyc 3.1.3.46-RXN; SABIO-RK 1118,27,6734; BRENDA BR11746,BS364538
Gene names in square brackets are Swiss-Prot proteins with that EC number.

Pathway: fructose 2,6-bisphosphate biosynthesis (MetaCyc pathway; reactions matched in BKMS-react)